RHEA:67076: L-histidyl-[protein] + S-adenosyl-L-methionine = N(pros)-methyl-L-histidyl-[protein] + S-adenosyl-L-homocysteine + H(+)

Participants:
- L-histidyl-[protein]: GENERIC:9745; reactive part L-histidine residue (CHEBI:29979)
- S-adenosyl-L-methionine [S-adenosyl-L-methionine zwitterion]: CHEBI:59789; formula C15H23N6O5S, charge 1; SMILES C[S+](CC[C@H]([NH3+])C(=O)[O-])C[C@H]1O[C@@H](n2cnc3c(N)ncnc32)[C@H](O)[C@@H]1O
- N(pros)-methyl-L-histidyl-[protein]: GENERIC:17184; reactive part N(pros)-methyl-L-histidine residue (CHEBI:43903)
- S-adenosyl-L-homocysteine [S-adenosyl-L-homocysteine zwitterion]: CHEBI:57856; formula C14H20N6O5S, charge 0; SMILES Nc1ncnc2c1ncn2[C@@H]1O[C@H](CSCC[C@H]([NH3+])C(=O)[O-])[C@@H](O)[C@H]1O
- H(+) [hydron]: CHEBI:15378; formula H, charge 1; SMILES [H+]
Reaction SMILES (left to right): *N[C@@H](CC1=CNC=N1)C(*)=O.C[S+](CC[C@H]([NH3+])C(=O)[O-])C[C@H]1O[C@@H](N2C=NC3=C2N=CN=C3N)[C@H](O)[C@@H]1O>>*N[C@@H](CC1=CN=CN1C)C(*)=O.NC1=NC=NC2=C1N=CN2[C@@H]1O[C@H](CSCC[C@H]([NH3+])C(=O)[O-])[C@@H](O)[C@H]1O.[H+]
Status: approved, chemically balanced.
Gene Ontology function: GO:0106370 protein-L-histidine N-pros-methyltransferase activity

Enzymes curated in Swiss-Prot (8 proteins, 5 organisms):
- Homo sapiens (Human): CARNMT1, Protein-L-histidine N-pros-methyltransferase CARNMT1 (Q8N4J0; physiological direction left-to-right; experimental; PMID:37612136, PMID:39198440, PMID:40473212); METTL9, Protein-L-histidine N-pros-methyltransferase (Q9H1A3; physiological direction left-to-right; experimental; PMID:33563959, PMID:34562450, PMID:37015930, PMID:37398635)
- Mus musculus (Mouse): Carnmt1, Protein-L-histidine N-pros-methyltransferase CARNMT1 (Q80UY1; physiological direction left-to-right; experimental; PMID:37612136); Mettl9, Protein-L-histidine N-pros-methyltransferase (Q9EPL4; physiological direction left-to-right; experimental; PMID:34218407)
- Bos taurus (Bovine): METTL9, Protein-L-histidine N-pros-methyltransferase (Q0VCJ8; physiological direction left-to-right; by similarity)
- Gallus gallus (Chicken): CARNMT1, Protein-L-histidine N-pros-methyltransferase CARNMT1 (F1N9S8; physiological direction left-to-right; by similarity); METTL9, Protein-L-histidine N-pros-methyltransferase (Q5ZMH6; physiological direction left-to-right; by similarity)
- Rattus norvegicus (Rat): Carnmt1, Protein-L-histidine N-pros-methyltransferase CARNMT1 (Q5BJZ6; physiological direction left-to-right; by similarity)

Literature: PMID:33563959
